Increase, Hyperplasia (terminal bronchiolar cells)
Key event 735, AOP-Wiki

Level of organisation: Cellular
Cell type: bronchial epithelial cell
Organ: terminal bronchiole epithelium
Component: process hyperplasia (D006965), object bronchial epithelial cell (CL:0002328), action increased
Upstream events: Increase, Regenerative cell proliferation (terminal bronchiolar epithelial cells)
Downstream events: Increase, Adenomas/carcinomas (bronchioloalveolar)

Part of:
- Cytotoxicity leading to bronchioloalveolar adenomas and carcinomas (in mouse) (AOP 109, as key event)